Proteasomal Pup-dependent pathway in Mycobacterium tuberculosis (strain KZN 1435 / MDR)

Class: Protein degradation

Member: Proteasome-associated ATPase, gene mpa (TBMG_01865), UniProt C6DPU6
  Function: ATPase which is responsible for recognizing, binding, unfolding and translocation of pupylated proteins into the bacterial 20S proteasome core particle. May be essential for opening the gate of the 20S proteasome via an interaction with its C-terminus, thereby allowing substrate entry and access to the site of proteolysis. Thus, the C-termini of the proteasomal ATPase may function like a 'key in a lock' to induce gate opening and therefore regulate proteolysis.
  Evidence for the pathway: by sequence model
Member: Pup--protein ligase, gene pafA (TBMG_01885), UniProt C6DPW7, EC 6.3.1.19
  ATP + [prokaryotic ubiquitin-like protein]-L-glutamate + [protein]-L-lysine = ADP + phosphate + N(6)-([prokaryotic ubiquitin-like protein]-gamma-L-glutamyl)-[protein]-L-lysine.
  Evidence for the pathway: by sequence model
Member: Proteasome subunit alpha, gene prcA (TBMG_01871), UniProt C6DPV2
  Regulation: The formation of the proteasomal ATPase ARC-20S proteasome complex, likely via the docking of the C-termini of ARC into the intersubunit pockets in the alpha-rings, may trigger opening of the gate for substrate entry. Interconversion between the open-gate and close-gate conformations leads to a dynamic regulation of the 20S proteasome proteolysis activity.
  Location: Cytoplasm
  Function: Component of the proteasome core, a large protease complex with broad specificity involved in protein degradation.
  Evidence for the pathway: by sequence model
Member: Proteasome subunit beta, gene prcB (TBMG_01870), UniProt C6DPV1, EC 3.4.25.1
  Cleavage of peptide bonds with very broad specificity.
  Regulation: The formation of the proteasomal ATPase ARC-20S proteasome complex, likely via the docking of the C-termini of ARC into the intersubunit pockets in the alpha-rings, may trigger opening of the gate for substrate entry. Interconversion between the open-gate and close-gate conformations leads to a dynamic regulation of the 20S proteasome proteolysis activity.
  Location: Cytoplasm
  Evidence for the pathway: by sequence model
